Pathway: alpha-ribazole biosynthesis
Organism: Ruegeria sp. (strain TM1040) (Silicibacter sp.)

Class: Nucleoside biosynthesis

Sub-pathway: alpha-ribazole from 5,6-dimethylbenzimidazole
Step 1 of 2: Nicotinate-nucleotide--dimethylbenzimidazole phosphoribosyltransferase, gene cobT (TM1040_0578), UniProt Q1GJ55, EC 2.4.2.21
  5,6-dimethylbenzimidazole + nicotinate beta-D-ribonucleotide = alpha-ribazole 5'-phosphate + nicotinate + H(+) [RHEA:11196]
  Evidence for the pathway: by sequence model
